S15 - Pseudomonadaceae
Pseudomonadaceae, RegPrecise 3

Biological process: Ribosome biogenesis
Regulator family: RF00114
Regulator type: RNA regulatory element
Genomes: Azotobacter vinelandii AvOP (1 genes); Pseudomonas putida KT2440 (1 genes); Pseudomonas aeruginosa PAO1 (1 genes); Pseudomonas fluorescens Pf-5 (1 genes); Pseudomonas syringae pv. tomato str. DC3000 (1 genes); Pseudomonas stutzeri A1501 (1 genes); Pseudomonas entomophila L48 (1 genes); Pseudomonas mendocina ymp (1 genes)

Regulated gene orthologs, most conserved first:
- rpsO (SSU ribosomal protein S15p (S13e)): 8 of 8 genomes (Avin_42790, PP_4709, PA4741, PFL_0847, PSPTO4487, PST_3307, PSEEN0798, Pmen_3605)
